The Insulin Secretion Regulator TMEM59 (TMEM59) Family (TC 8.A.84)

Transporter Classification Database family. Class 8: Accessory Factors Involved in Transport; subclass 8.A: Auxiliary transport proteins. 4 transport systems.

8.A.84.1.1  TMEM59l of 342 aas and 2 TMSs, one N-terminal and one C-terminal. Plays a role in insulin secretion in β-cells of the pancreas (Kobayashi et al. 2016).
  Example: TMEM59l of Homo sapiens
  Protein: TMEM59L (Q9UK28) - Transmembrane protein 59-like - Homo sapiens (Human) - 1 TMS - Golgi apparatus membrane / Single-pass type I membrane protein

8.A.84.1.2  Uncharacterized TMM59 protein of 289 aas and 2 TMSs, one N-terminal and one C-terminal TMSs.
  Example: TMM59 protein of Strongylocentrotus purpuratus (Purple sea urchin)
  Protein: W4YAQ7 - Uncharacterized protein - Strongylocentrotus purpuratus (Purple sea urchin) - 2 TMS

8.A.84.1.3  Uncharacterized protein of 316 aas and 2 TMSs, N- and C-terminal.
  Example: UP of Rhipicephalus pulchellus
  Protein: L7M888 - Uncharacterized protein - Rhipicephalus pulchellus - 1 TMS

8.A.84.1.4  TMEM59, isoform 1 of 324 aas and 1 or 2 TMSs. TMEM59 or Dendritic cell factor 1 (DCF1) modulates both O- and N-glycosylation of proteins as well as cell surface expression and secretion of the amyloid precursor protein (Ullrich et al. 2010). It also potentiates Wnt signaling by promoting signalosome formation (Gerlach et al. 2018). Finally, it is localized to mitochondria, endosomes, lysosomes, endoplasmic reticulum, and proteasome. It regulates neural stem cell differentiation and dendritic spine formation (Chen et al. 2018). A role for the TMEM59 gene in the hearing process, and mutations in this gene give rise to deafness (Mahfood et al. 2021).
  Example: TMEM59 of Homo sapiens
  Protein: TMEM59 (Q9BXS4) - Transmembrane protein 59 - Homo sapiens (Human) - 1 TMS - Late endosome membrane / Single-pass type I membrane protein